Text mining of the figure suggests these Homo sapiens genes: SERPINA3, P2RX4, NLRP3, P2RX7
Text mining of the figure suggests these Mus musculus genes: P2rx4, Nlrp3, P2rx7

Caption: A A proposed P2RX receptor pathway leading to inflammation in SCZ. In response to activation of P2RX4 or P2RX7, the NLRP3 inflammasome activated pro-inflammatory cytokines. P2XRs may also act via the NF-kB pathway, an established inflammatory pathway in SCZ. These inflammatory molecules contribute to neuroinflammation, as indicated by upregulated expression of inflammatory marker SERPINA3 in SCZ. Solid arrows show direct relationship between targets and dashed arrows represent indirect relationship between targets. B Radar chart demonstrating differential P2RX4, P2RX7, NF-kB, and SERPINA3 gene expression in different cell types in human brain. CTL control, SCZ schizophrenia, DLPFC dorsolateral prefrontal cortex, IL interleukin, NLRP3 NOD-, LRR- and pyrin domain-containing protein-3, P2XR purinergic receptor, NF-kB nuclear factor kappa.
Paper: Altered purinergic receptor expression in the frontal cortex in schizophrenia. Rawan Alnafisah, et al. Schizophrenia (Heidelb). 2022;8(1):96. PMC9663420, F6
Pathway figure: P2RX receptors and inflammatory markers in SCZ
